Thiamine diphosphate biosynthesis in Thermoanaerobacter pseudethanolicus (strain ATCC 33223 / 39E) (Clostridium thermohydrosulfuricum)

Class: Cofactor biosynthesis

Member: Phosphomethylpyrimidine synthase, gene thiC (Teth39_0498), UniProt B0KD66, EC 4.1.99.17
  5-amino-1-(5-phospho-beta-D-ribosyl)imidazole + S-adenosyl-L-methionine = 4-amino-2-methyl-5-(phosphooxymethyl)pyrimidine + CO + 5'-deoxyadenosine + formate + L-methionine + 3 H(+) [RHEA:24840]
  Cofactors: [4Fe-4S] cluster
  Evidence for the pathway: by sequence model
Member: Probable tRNA sulfurtransferase, gene thiI (Teth39_0798), UniProt B0K8J2, EC 2.8.1.4
  [ThiI sulfur-carrier protein]-S-sulfanyl-L-cysteine + a uridine in tRNA + 2 reduced [2Fe-2S]-[ferredoxin] + ATP + H(+) = [ThiI sulfur-carrier protein]-L-cysteine + a 4-thiouridine in tRNA + 2 oxidized [2Fe-2S]-[ferredoxin] + AMP + diphosphate [RHEA:24176]
  [ThiS sulfur-carrier protein]-C-terminal Gly-Gly-AMP + S-sulfanyl-L-cysteinyl-[cysteine desulfurase] + AH2 = [ThiS sulfur-carrier protein]-C-terminal-Gly-aminoethanethioate + L-cysteinyl-[cysteine desulfurase] + A + AMP + 2 H(+) [RHEA:43340]
  Location: Cytoplasm
  Function: Catalyzes the ATP-dependent transfer of a sulfur to tRNA to produce 4-thiouridine in position 8 of tRNAs, which functions as a near-UV photosensor. Also catalyzes the transfer of sulfur to the sulfur carrier protein ThiS, forming ThiS-thiocarboxylate. This is a step in the synthesis of thiazole, in the thiamine biosynthesis pathway. The sulfur is donated as persulfide by IscS.
  Evidence for the pathway: by sequence model

Sub-pathway: 4-methyl-5-(2-phosphoethyl)-thiazole from 5-(2-hydroxyethyl)-4-methylthiazole
Step 1 of 1: Hydroxyethylthiazole kinase, gene thiM (Teth39_1654), UniProt B0KBA7, EC 2.7.1.50
  5-(2-hydroxyethyl)-4-methylthiazole + ATP = 4-methyl-5-(2-phosphooxyethyl)-thiazole + ADP + H(+) [RHEA:24212]
  Cofactors: Mg(2+)
  Evidence for the pathway: by sequence model
